EC 1.2.1.68: coniferyl-aldehyde dehydrogenase (BRENDA)
Synonyms: CALDH, coniferyl aldehyde dehydrogenase
KEGG pathways: Biosynthesis of secondary metabolites; Phenylpropanoid biosynthesis
MetaCyc pathways: capsiconiate biosynthesis; ferulate and sinapate biosynthesis; phenylpropanoid biosynthesis
BRENDA pathways: phenylpropanoid biosynthesis

Overhage, J.; Steinbuchel, A.; Priefert, H. Biotransformation of eugenol to ferulic acid by a recombinant strain of Ralstonia eutropha H16 (2002), Appl. Environ. Microbiol., 68, 4315-4321.
Organisms: Pseudomonas sp.
Protein: Q86447
Natural substrates and products: coniferyl aldehyde + H2O + NAD+ -> ferulate + NADH (involved in eugenol catabolism)
Substrates and products: coniferyl aldehyde + H2O + NAD+ -> ferulate + NADH
Application: biotechnology (biotransformation of eugenol to ferulic acid by a recombinant strain of Ralstonia eutropha H16. The gene calB, encoding coniferyl aldehyde dehydrogenase, and ehyAB and calA encoding eugenol hydroxylase and coniferyl alcohol dehydrogenase, respectively, are amplified and combined to construct a catabolic gene cassette. This gene cassette is cloned in the broad-host-range vector pBBR1-JO2 and transferred to Ralstonia eutropha H16. A recombinant strain of Ralstonia eutropha H16 harboring this plasmid expresses functionally active eugenol hydroxylase, coniferyl alcohol dehydrogenase, and coniferyl aldehyde dehydrogenase. Cells of Ralstonia eutropha H16 from the late-exponential growth phase are used asa biocatalysts for the biotransformation of eugenol to ferulic acid. A maximum conversion rate of 2.9 mM of eugenol per h per liter of culture is achieved with a yield of 93.8 mol% of ferulic acid from eugenol within 20 h, without further optimization)
Names used: coniferyl aldehyde dehydrogenase

Overhage, J.; Steinbuchel, A.; Priefert, H. Highly efficient biotransformation of eugenol to ferulic acid and further conversion to vanillin in recombinant strains of Escherichia coli (2003), Appl. Environ. Microbiol., 69, 6569-6576.
Organisms: Pseudomonas sp.
Protein: calB (O86447)
Variants: expression of the vaoA gene from Penicillium simplicissimum CBS 170.90, encoding vanillyl alcohol oxidase, which also catalyzes the conversion of eugenol to coniferyl alcohol, is expressed in Escherichia coli XL-1 Blue under the control of the lac promoter, together with the genes calA and calB, encoding coniferyl alcohol dehydrogenase and coniferyl aldehyde dehydrogenase of Pseudomonas sp. strain HR199, respectively
Application: biotechnology (highly efficient two-step biotransformation of eugenol to ferulic acid and further conversion to vanillin in recombinant strains of Escherichia coli. Maximum production rate for ferulic acid at large scale is 14.4 mM per h per liter of culture, yield of 93.3% with respect to the added amount of eugenol)

Adeboye, P.T.; Olsson, L.; Bettiga, M. A coniferyl aldehyde dehydrogenase gene from Pseudomonas sp. strain HR199 enhances the conversion of coniferyl aldehyde by Saccharomyces cerevisiae (2016), Biores. Technol., 212, 11-19 .
Organisms: Pseudomonas sp. HR199, Pseudomonas sp. HR199 DSM 7063
Protein: Q86447 [Pseudomonas sp. HR199, Pseudomonas sp. HR199 DSM 7063]
Natural substrates and products: coniferaldehyde + CoA + NADP+ -> feruloyl-CoA + NADPH + H+ [Pseudomonas sp. HR199, Pseudomonas sp. HR199 DSM 7063]
Cofactors: NADP+ [Pseudomonas sp. HR199]
Source tissue: the maximum specific growth rates of the strains in decreased by coniferaldehyde, no growth at 1.4 M coniferaldehyde [Pseudomonas sp. HR199]
Variants: improved endogenous conversion of phenolic compounds by heterologous expression of coniferyl aldehyde dehydrogenase enzyme from Pseudomonas in Saccharomyces cerevisiae, overview [Pseudomonas sp. HR199]
Cloning: recombinant expression of the enzyme in Saccharomyces cerevisiae strain CEN.PK102-3A, deficient for acetaldehyde dehydrogenase Ald5 via deletion of ALD5, CALDH enzyme expression leads to increased coniferyl aldehyde conversion in the recombinant yeast strain. Effect of the conversion of coniferyl aldehyde on the lag phase of recombinant strains, overview [Pseudomonas sp. HR199]
Names used: CALDH [Pseudomonas sp. HR199]

Adeboye, P.; Bettiga, M.; Olsson, L. ALD5, PAD1, ATF1 and ATF2 facilitate the catabolism of coniferyl aldehyde, ferulic acid and p-coumaric acid in Saccharomyces cerevisiae (2017), Sci. Rep., 7, 42635 .
Organisms: Saccharomyces cerevisiae, Saccharomyces cerevisiae CEN.PK 102-3A
Natural substrates and products: coniferyl aldehyde + H2O + NAD+ -> ferulate + NADH + 2 H+ [Saccharomyces cerevisiae, Saccharomyces cerevisiae CEN.PK 102-3A]
Names used: CALDH [Saccharomyces cerevisiae]

Ferro, A.; Parizotto, A.; dos Santos, W.; Marchiosi, R.; Seixas, F.; Ferrarese-Filho, O. Naringin inhibits the Zea mays coniferyl aldehyde dehydrogenase an in silico and in vitro approach (2020), J. Plant Biochem. Biotechnol., 29, 484-493 .
Organisms: Zea mays
Protein: rf2d (Q8S529) (cultivar IPR-114)
Natural substrates and products: coniferyl aldehyde + H2O + NAD+ -> ferulate + NADH + 2 H+
Cofactors: NAD+
Inhibitors (-): naringin (selective inhibitor, uncompetitive inhibition with respect to the substrate coniferyl aldehyde)
Ki: 1.6 mM for naringin (at pH 8.0 and 40°C)
Subunits: homotetramer
Names used: coniferyl aldehyde dehydrogenase; HCALDH

Ferro, A.; Flores Junior, R.; Finger-Teixeira, A.; Parizotto, A.; Bevilaqua, J.; Oliveira, D.; Molinari, H.; Marchiosi, R.; dos Santos, W.; Seixas, F.; Ferrarese-Filho, O. Inhibition of Zea mays coniferyl aldehyde dehydrogenase by daidzin A potential approach for the investigation of lignocellulose recalcitrance (2020), Process Biochem., 90, 131-138 .
Organisms: Zea mays
Protein: cultivar IPR-114
Natural substrates and products: coniferyl aldehyde + H2O + NAD+ -> ferulate + NADH + 2 H+
Cofactors: NAD+
Inhibitors (-): daidzin (competitive inhibition, CID107971)
Ki: 0.0141 mM for daidzin (at pH 8.8 and 26°C)
Names used: CALDH; coniferyl aldehyde dehydrogenase